# The Ice Nucleation Protein Secretion System (INP-SS) Family (TC 9.B.133)

Transporter Classification Database family. Class 9: Incompletely Characterized Transport Systems; subclass 9.B: Putative transport proteins.

The ice nucleation protein (INP) of Pseudomonas syringae is involved in pathogenicity of foliar necroses. It may be useful in snow making, frozen food preparation, and surface-display system development. The gene, inaQ, from a P. syringae strain MB03 encodes InaQ which shares similar protein domains with three P. syringae INPs, namely, InaK, InaZ, and InaV, which have an N-terminal hydrophobic domain, a central repeating domain, and a short hydrophilic C-terminal domain. Expression of the full-length InaQ and of various truncated variants has been induced in E. coli to analyze their transmembrane transport and surface-binding activities, while using the green fluorescence protein (GFP) as the fusion partner (Li et al., 2012). With two transmembrane segments and a weak secretion signal, the N-terminal domain (InaQ-N) alone was responsible for the transport process, whereas the C-terminal region was nonfunctional in protein transport. The first 18aas were essential for secretion. The mechanism of secretion was defined, but possibly, the N-terminal domain self-catalyzes secretion, or the Sec translocon could do it in spite of the lack of a typical signal peptide sequence. INA proteins show sequence similarity to members of the autotransporter-1 (1.B.12), autotransporter-2 (1.B.40), and PE-PGRS (9.B.96) families in their central repeat domains.